Complex: Phosphatidylinositol 3-kinase complex class IA, p110delta/p85alpha
Organism: Homo sapiens
Complex Portal accession: CPX-5983
Assembly: Heterodimer

Uses 1-phosphatidyl-1D-myo-inositol 4,5-bisphosphate/PI(4,5)P2 (CHEBI:18348) as a substrate to generate the product 1-phosphatidyl-1D-myo-inositol 3,4,5-trisphosphate/PI(3,4,5)P3 (CHEBI:16618) which initiates major signaling pathways downstream. Performs a central role in cellular signaling, mediating responses to growth factors and extracellular stimuli. Expressed predominantly in leukocytes, where it mediates immune responses. Gain-of-function mutations in the phosphoinositide 3-kinase (PI3K) genes PIK3CD and PIK3R1 can cause a combined immunodeficiency syndrome, referred to as activated PI3Kdelta syndrome (APDS).

Properties: PI3Ks are divided into 3 classes based on sequence homology between catalytic subunits and substrate specificity. The class I PI3Ks are further subdivided into two subclasses based on their regulatory subunits, with class IA consisting of three catalytic subunits (p110alpha (PIK3CA), beta(PIK3CB), and delta(PIK3CD)) which associate as obligate heterodimers with one of five different regulatory subunits (p85alpha (PIK3R1), p55alpha(PIK3R1), p50alpha(PIK3R1), p85beta(PIK3R2), and p55gamma(PIK3R3)) collectively referred to as p85, while the class IB consists of a single catalytic subunit, p110gamma (PIK3CG), that can associate with either of two regulatory subunits, p87 (PIK3R6) and p101(PIK3R5). The regulatory subunit maintains the catalytic subunit in an inactive state. Once RTKs are activated, the regulatory subunit binds phosphorylated sites on these receptors via its SH2 domain, leading to activation of the catalytic subunit.

Gene Ontology: B cell differentiation (GO:0030183); immune response (GO:0006955); T cell differentiation (GO:0030217); phosphatidylinositol 3-kinase complex, class IA (GO:0005943); 1-phosphatidylinositol-4-phosphate 3-kinase activity (GO:0035005)

Components:
PIK3CD (Phosphatidylinositol 4,5-bisphosphate 3-kinase catalytic subunit delta isoform, UniProt O00329), 1 copy
PIK3R1 (Phosphatidylinositol 3-kinase regulatory subunit alpha, UniProt P27986), 1 copy

Disease: Activated PIK3-delta syndrome [MONDO:0018338]: Activated PI3Kdelta syndrome (APDS; also called PASLI disease) is a primary immunodeficiency caused by hyperactive PI3Kdelta signalling and resultant T cell senescence and/or death and impaired antibody responses. APDS is generally characterized by recurrent sinopulmonary infections with structural lung damage, viraemia with herpes family viruses, lymphoproliferative disease and increased risk of B cell malignancies.
Comment: PSI-XML 2.5 interaction id 1985
EC: 2.7.1.153
Rhea reactions: RHEA:21292
Reactome: R-HSA-1045152
PDB structures: 6pyr, 6pyu, 5ubt, 5m6u, 5vlr
hu.MAP: huMAP3_05061.1
Evidence: physical interaction evidence used in manual assertion (ECO:0000353); intact:EBI-15939463
References: PMID 20379207, PMID 24587488